MNXR171914: reaction in the MetaNetX namespace

Reaction: (5Z,8Z,11Z,14Z)-eicosatetraenoate (MNXM1107770) + NH4(+) (MNXM729302) = (5Z,8Z,11Z,14Z)-eicosatetraenamide (MNXM42486) + H2O (WATER)
Mass and charge balanced.
Compounds:
- (5Z,8Z,11Z,14Z)-eicosatetraenoate (MNXM1107770; chebi:32395), C20H31O2, charge -1, SMILES CCCCC/C=C\C/C=C\C/C=C\C/C=C\CCCC(=O)[O-]
- NH4(+) (MNXM729302; chebi:28938), H4N, charge 1, SMILES [H][N+]([H])([H])[H]
- (5Z,8Z,11Z,14Z)-eicosatetraenamide (MNXM42486; chebi:137830), C20H33NO, charge 0, SMILES CCCCC/C=C\C/C=C\C/C=C\C/C=C\CCCC(N)=O
- H2O (WATER; mnx:WATER), H2O, charge 0, SMILES [H]O[H]

The same reaction in each source database:
- Rhea 63016: (5Z,8Z,11Z,14Z)-eicosatetraenamide + H2O = (5Z,8Z,11Z,14Z)-eicosatetraenoate + NH4(+)
